MNXR185332: reaction in the MetaNetX namespace

Reaction: Sulfurylated-sulfur-binding-protein = a sulfur-binding protein + elemental sulfur
Not balanced or not checked.
Compounds:
- Sulfurylated-sulfur-binding-protein (MNXM1101131; seedM:cpd36994)
- a sulfur-binding protein (MNXM21922; metacycM:Sulfur-binding-protein)
- elemental sulfur (MNXM2820; chebi:33403)

The same reaction in each source database:
- ModelSEED rxn43723: Elemental-Sulfur + Sulfur-binding-protein = Sulfurylated-sulfur-binding-protein
